Organism: Homo sapiens
Source: OmniPath curated transcription factor targets

Targets, with the resources that list them (639):
- A2ML1: ENCODE-distal
- ABHD11: ENCODE-proximal
- ACTB: DoRothEA, ENCODE-proximal, ReMap
- ADIRF: ENCODE-distal
- ADORA1: ENCODE-distal
- ADORA2A: ENCODE-proximal
- ADTRP (androgen dependent TFPI regulating protein): ENCODE-distal
- AFAP1L2: ENCODE-distal
- AFF3: ENCODE-proximal
- AFTPH: ENCODE-distal
- AJUBA: ENCODE-proximal
- ALDH3B2: ENCODE-distal
- ALOX15B: ENCODE-distal
- ALS2CL: ENCODE-distal
- ALX4: ENCODE-proximal
- AMZ1: ENCODE-distal
- ANGPTL6: ENCODE-proximal
- ANK1: DoRothEA, ENCODE-distal, ReMap
- ANKRD30BL: ENCODE-proximal
- ANO1: ENCODE-distal
- ANXA2R: ENCODE-proximal
- ANXA3: ENCODE-distal
- AP1G2: ENCODE-proximal
- APBB1IP: ENCODE-distal
- APLP2: ENCODE-distal
- APOB: ENCODE-proximal
- APP: ENCODE-distal
- ARHGAP24: DoRothEA, ENCODE-distal, ReMap
- ARHGAP32: ENCODE-distal
- ARL4A: ENCODE-distal
- ARMH3: ENCODE-distal
- ARPC1A: ENCODE-distal
- ARSG: ENCODE-proximal
- ASCL1 (achaete-scute family bHLH transcription factor 1): ENCODE-distal
- ASXL1: ENCODE-proximal
- ATP13A4: ENCODE-distal
- ATP6V0D1: ENCODE-distal
- AURKB: ENCODE-distal
- BARHL1: ENCODE-proximal
- BARHL2: ENCODE-proximal
- BCAS1: ENCODE-distal
- BCAS4 (breast carcinoma amplified sequence 4): ENCODE-distal, ENCODE-proximal
- BCL2A1: ENCODE-distal
- BCL2L2: ENCODE-proximal
- BCL3: DoRothEA, ENCODE-proximal, ReMap
- BCLAF1: ENCODE-distal
- BHLHE40: DoRothEA, ENCODE-proximal, ReMap
- BIN1: DoRothEA, ENCODE-distal, ReMap
- BIRC3 (baculoviral IAP repeat containing 3): ENCODE-proximal
- BPIFB2: ENCODE-proximal
- BRCA1: ENCODE-distal
- BSND: ENCODE-proximal
- C12orf57: ENCODE-proximal
- C16orf54: ENCODE-distal
- C19orf33 (chromosome 19 open reading frame 33): ENCODE-distal
- C1orf116 (chromosome 1 open reading frame 116): ENCODE-distal
- CACNA1E: ENCODE-distal
- CACNG4: ENCODE-distal
- CALCR: ENCODE-distal
- CALML3: ENCODE-distal
- CALML5: ENCODE-distal
- CAP1: ENCODE-distal
- CAPG: ENCODE-distal
- CAPN8: ENCODE-distal
- CAPN9: ENCODE-distal
- CAPS: ENCODE-distal
- CARS1: ENCODE-distal
- CASP14 (caspase 14): ENCODE-distal
- CBFA2T3: CollecTRI, ENCODE-proximal, ExTRI; PMID 18456661
- CBLN3 (cerebellin 3 precursor): ENCODE-proximal
- CBX8: ENCODE-proximal
- CCDC140: ENCODE-proximal
- CCDC28B: ENCODE-distal
- CCNK: ENCODE-distal
- CCR7: ENCODE-distal
- CD19: ENCODE-distal
- CD22: ENCODE-distal
- CD37: ENCODE-distal
- CD44: ENCODE-distal
- CD59: ENCODE-distal
- CD70: ENCODE-distal
- CD79A: ENCODE-distal, ENCODE-proximal
- CD79B: ENCODE-distal
- CDH1: CollecTRI, DoRothEA, ExTRI, TRRUST; PMID 22130667
- CDH15: ENCODE-distal
- CDH24: ENCODE-proximal
- CDK15: ENCODE-distal
- CDKN2A: ENCODE-proximal
- CDX2 (caudal type homeobox 2): ENCODE-proximal
- CEACAM1: ENCODE-distal
- CEACAM21: ENCODE-distal
- CEACAM5: ENCODE-distal
- CEACAM6: ENCODE-distal
- CELF2: ENCODE-distal
- CENPM: ENCODE-distal
- CFLAR: ENCODE-proximal
- CHD6: ENCODE-distal
- CHI3L1: ENCODE-distal
- CHI3L2: ENCODE-distal
- CHMP4A: ENCODE-proximal
- CIDEB: ENCODE-proximal
- CITED1: ENCODE-distal
- CKM: ENCODE-distal
- CLDN1: ENCODE-distal
- CLDN6: ENCODE-proximal
- CLDN9: ENCODE-proximal
- CLEC17A: ENCODE-distal
- CLLU1 (chronic lymphocytic leukemia up-regulated 1): ENCODE-distal
- CLNK: ENCODE-distal
- CNFN: ENCODE-distal
- COL9A2: ENCODE-distal
- CORO1A: ENCODE-distal
- CPNE5: ENCODE-distal
- CROCCP2: ENCODE-proximal
- CRTAM: ENCODE-distal
- CRYBB1: ENCODE-proximal
- CRYBG1: ENCODE-distal
- CRYZ: ENCODE-proximal
- CRYZL1: ENCODE-distal
- CSF2: ENCODE-distal
- CTU2 (cytosolic thiouridylase subunit 2): ENCODE-distal
- CUZD1: ENCODE-proximal
- CXCR1: ENCODE-distal
- CXCR3: ENCODE-distal
- CYB561: ENCODE-distal
- CYP1B1: ENCODE-distal
- CYP7B1: ENCODE-distal
- DALRD3: ENCODE-proximal
- DARS1: ENCODE-distal
- DCAF11: ENCODE-proximal
- DEGS2 (delta 4-desaturase, sphingolipid 2): ENCODE-distal
- DENND1C: ENCODE-distal
- DENND2D: ENCODE-distal
- DHFR: ENCODE-proximal
- DHRS1: ENCODE-proximal
- DHRS2: ENCODE-proximal
- DLK2: ENCODE-distal
- DLX1 (distal-less homeobox 1): ENCODE-proximal
- DLX2: ENCODE-proximal
- DLX5 (distal-less homeobox 5): ENCODE-proximal
- DLX6: ENCODE-proximal
- DMBT1: ENCODE-distal
- DMKN (dermokine): ENCODE-distal
- DMPK: ENCODE-distal
- DMRT1: ENCODE-proximal
- DMRT2 (doublesex and mab-3 related transcription factor 2): ENCODE-distal
- DMRTA2: ENCODE-proximal
- DOK7: ENCODE-distal
- DPEP1: ENCODE-distal
- DRAM2: ENCODE-distal
- DSC1: ENCODE-distal
- DSC2: ENCODE-distal
- DSG1: ENCODE-distal
- DSG3: ENCODE-distal
- DUOX1: ENCODE-distal
- DUOXA1: ENCODE-distal
- DUSP2: ENCODE-proximal
- DUSP22: DoRothEA, ENCODE-proximal, ReMap
- DYNC2I1: ENCODE-proximal
- DYNLL2: ENCODE-distal
- EBF2: ENCODE-proximal
- EBF3: ENCODE-proximal
- EBI3: ENCODE-distal
- EHF: ENCODE-distal
- EIF6: ENCODE-proximal
- EMC9: ENCODE-proximal
- EMX2: ENCODE-proximal
- EN1: ENCODE-proximal
- EN2: ENCODE-proximal
- EOMES: ENCODE-proximal
- EPCAM: ENCODE-proximal
- EPS15L1: ENCODE-distal
- ERCC1: DoRothEA, ENCODE-distal, ReMap
- ETFB: ENCODE-distal
- EVL: DoRothEA, ENCODE-distal, ReMap
- EVX2: ENCODE-proximal
- F2RL3: ENCODE-proximal
- FADD: ENCODE-proximal
- FAHD2B: ENCODE-distal
- FAM167B: ENCODE-proximal
- FANCA: ENCODE-distal
- FBXO40: ENCODE-proximal
- FBXW7: ENCODE-distal
- FCER2: ENCODE-distal, ENCODE-proximal
- FCMR: ENCODE-proximal
- FEZF2: ENCODE-proximal
- FGD2: ENCODE-distal
- FGFBP1: ENCODE-distal
- FLOT1: ENCODE-proximal
- FMN1: DoRothEA, ENCODE-distal, ReMap
- FOXD1: ENCODE-proximal
- FOXF2: ENCODE-proximal
- FOXG1: ENCODE-proximal
- FRMD6: ENCODE-distal
- FUT3: ENCODE-distal
- FUT8: ENCODE-distal
- FXYD3: ENCODE-distal
- GABRP: ENCODE-distal
- GATA3: ENCODE-distal, ENCODE-proximal
- GATA4: ENCODE-proximal
- GATA6: ENCODE-proximal
- GFI1: ENCODE-distal
- GIMAP5: ENCODE-proximal
- GJB3: ENCODE-distal
- GJB4: ENCODE-distal
- GJB5: ENCODE-distal
- GJB6: ENCODE-distal
- GMPR2: ENCODE-proximal
- GNA15: ENCODE-distal
- GNPDA2: ENCODE-distal
- GPER1: ENCODE-proximal
- GPR132: ENCODE-distal
- GPR15LG: ENCODE-distal
- GPR18: ENCODE-distal
- GPR183 (G protein-coupled receptor 183): ENCODE-distal
- GPR55: ENCODE-distal
- GRAMD2B: ENCODE-distal
- GRHL3: ENCODE-distal
- GSC: ENCODE-distal
- GSDMA: ENCODE-distal
- GSE1: DoRothEA, ENCODE-proximal, ReMap
- H1-2: ENCODE-proximal
- H1-4: ENCODE-proximal
- H2AC17: ENCODE-proximal
- H2AC20: ENCODE-proximal
- H2AC21: ENCODE-proximal
- H2BC11: ENCODE-proximal
- H2BC21: ENCODE-proximal
- H2BC5: ENCODE-proximal
- H4C9: ENCODE-proximal
- HAND1: ENCODE-proximal
- HAND2: ENCODE-proximal
- HAS3: ENCODE-distal
- HCAR2: ENCODE-distal
- HCST: ENCODE-distal
- HEPHL1: ENCODE-distal
- HLX: ENCODE-proximal
- HMSD: ENCODE-distal
- HNF4A: ENCODE-proximal
- HOXA1: ENCODE-proximal
- HOXA10: ENCODE-proximal
- HOXA11: ENCODE-proximal
- HOXA2: ENCODE-proximal
- HOXA3: ENCODE-proximal
- HOXA4: ENCODE-proximal
- HOXA5: ENCODE-proximal
- HOXA9: ENCODE-proximal
- HOXB3: ENCODE-proximal
- HOXB4: ENCODE-proximal
- HOXB5: ENCODE-proximal
- HOXB6: ENCODE-proximal
- HOXB7: ENCODE-proximal
- HOXB8: ENCODE-proximal
- HOXB9: ENCODE-proximal
- HOXC10: ENCODE-proximal
- HOXC11: ENCODE-proximal
- HOXC5: ENCODE-distal
- HOXC6: ENCODE-distal
- HOXD10: ENCODE-proximal
- HOXD11: ENCODE-proximal
- HOXD12: ENCODE-proximal
- HOXD13: ENCODE-proximal
- HOXD3: ENCODE-proximal
- HOXD8: ENCODE-proximal
- HOXD9 (homeobox D9): ENCODE-proximal
- HSH2D: ENCODE-distal
- HSP90AB1: ENCODE-proximal
- HSPB6: ENCODE-distal
- HTRA1: ENCODE-distal
- HVCN1: ENCODE-distal
- ICAM3: ENCODE-distal
- ICOS: ENCODE-distal
- ID1: ENCODE-proximal
- IER3: ENCODE-proximal
- IFI27: ENCODE-distal
- IGFBP1: ENCODE-proximal
- IGFL1: ENCODE-distal
- IGFL3: ENCODE-distal
- IGFLR1: ENCODE-distal
- IKZF3: ENCODE-distal, ENCODE-proximal
- IL12RB1: ENCODE-distal
- IL16: ENCODE-distal
- IL17C: ENCODE-proximal
- IL1RN: ENCODE-distal
- IL20RB: ENCODE-distal
- IL21R: ENCODE-distal, ENCODE-proximal
- IL2RG (interleukin 2 receptor subunit gamma): ENCODE-distal
- IL36G: ENCODE-distal
- IL4I1 (interleukin 4 induced 1): ENCODE-distal
- IPO4: ENCODE-proximal
- IQCE: ENCODE-distal
- IRAG2 (inositol 1,4,5-triphosphate receptor associated 2): ENCODE-distal
- IRF2: ENCODE-distal
- IRX4: ENCODE-distal
- ISG20: ENCODE-proximal
- ISL1 (ISL LIM homeobox 1): ENCODE-proximal
- ITGAL: ENCODE-distal
- ITGAX: ENCODE-distal
- ITGB4: ENCODE-distal
- ITGB7: ENCODE-distal
- JPH4: ENCODE-proximal
- JUNB (JunB proto-oncogene, AP-1 transcription factor subunit): ENCODE-proximal
- JUND: ENCODE-proximal
- JUP: ENCODE-distal
- KHNYN: ENCODE-proximal
- KIAA0930: ENCODE-distal
- KLC3: ENCODE-distal
- KLF1: ENCODE-distal
- KLK10: ENCODE-distal
- KLK11: ENCODE-distal
- KLK5: ENCODE-distal
- KLK6: ENCODE-distal
- KLK7: ENCODE-distal
- KLK8 (kallikrein related peptidase 8): ENCODE-distal
- KLK9: ENCODE-distal
- KMT2E: ENCODE-proximal
- KRT1: ENCODE-distal
- KRT13: ENCODE-distal
- KRT14: ENCODE-distal
- KRT15: ENCODE-distal
- KRT16: ENCODE-distal
- KRT17: ENCODE-distal
- KRT18: ENCODE-distal
- KRT19: ENCODE-distal
- KRT222: ENCODE-distal
- KRT31: ENCODE-distal
- KRT4: ENCODE-distal
- KRT5: ENCODE-distal
- KRT6A (keratin 6A): ENCODE-distal
- KRT6C: ENCODE-distal
- KRT75: ENCODE-distal
- KRT80: ENCODE-distal
- KRTDAP: ENCODE-distal
- LAMA3: ENCODE-distal
- LAMC2: ENCODE-distal
- LAMP1: ENCODE-distal
- LAPTM5: ENCODE-proximal
- LAT: ENCODE-distal
- LBX1: ENCODE-proximal
- LCK: CollecTRI, ENCODE-proximal, ExTRI; PMID 9032329
- LCP1 (lymphocyte cytosolic protein 1): ENCODE-distal
- LDHA: ENCODE-distal
- LDLRAD4: ENCODE-proximal
- LEKR1: ENCODE-proximal
- LGALS7B (galectin 7B): ENCODE-distal
- LHX1: ENCODE-proximal
- LHX2: ENCODE-proximal
- LHX5: ENCODE-proximal
- LHX9: ENCODE-proximal
- LILRB1: ENCODE-distal
- LIME1: ENCODE-proximal
- LITAF: DoRothEA, ENCODE-distal, ReMap
- LNPK: ENCODE-distal
- LRPPRC: ENCODE-distal
- LSP1 (lymphocyte specific protein 1): ENCODE-proximal
- LSR: ENCODE-distal
- LTB4R: ENCODE-proximal
- LTB4R2: ENCODE-distal, ENCODE-proximal
- LY86: ENCODE-distal, ENCODE-proximal
- LYPD3: ENCODE-distal
- LYPD5: ENCODE-distal
- LYPD6B: ENCODE-distal
- LZTS1: ENCODE-distal
- MAD1L1: DoRothEA, ENCODE-distal, ReMap
- MAGEA9B: ENCODE-distal
- MAP1LC3B2: ENCODE-proximal
- MAP3K12: ENCODE-proximal
- MAP4K1: ENCODE-distal
- MAST3: ENCODE-distal
- MDC1: ENCODE-proximal
- MDP1: ENCODE-proximal
- MEF2D: ENCODE-proximal
- MEIS1 (Meis homeobox 1): ENCODE-proximal
- MEIS2: ENCODE-proximal
- MLPH: DoRothEA, ENCODE-distal, ReMap
- MMP10: ENCODE-distal
- MMRN2: ENCODE-distal
- MNX1: ENCODE-proximal
- MRPL34: ENCODE-proximal
- MSC: ENCODE-distal
- MSH2: ENCODE-proximal
- MSH3: ENCODE-proximal
- MSX1: ENCODE-proximal
- MSX2: ENCODE-distal
- MTRNR2L1: ENCODE-proximal
- MTRNR2L2: ENCODE-proximal
- MTRNR2L8 (MT-RNR2 like 8 (pseudogene)): ENCODE-proximal
- MX2: ENCODE-proximal
- MYBPH: ENCODE-distal
- MYH14: ENCODE-distal
- MYL1: ENCODE-distal
- MYL2: ENCODE-distal
- MYO1B: DoRothEA, ENCODE-distal, ReMap
- MYO3B: ENCODE-distal
- MYOG: CollecTRI, ENCODE-distal, ExTRI; PMID 16847330
- MZT2B: ENCODE-distal
- NADK: ENCODE-proximal
- NAPSA: ENCODE-distal
- NBPF1: ENCODE-proximal
- NCF4: ENCODE-proximal
- NCOA3: ENCODE-distal
- NDUFAF3: ENCODE-proximal
- NECTIN4: ENCODE-distal
- NEK6: DoRothEA, ENCODE-distal, ReMap
- NEUROG2: ENCODE-proximal
- NFKBIA: ENCODE-proximal
- NIBAN3: ENCODE-distal
- NKG7: ENCODE-distal
- NKX2-1: ENCODE-proximal
- NKX2-2: ENCODE-proximal
- NKX2-3: ENCODE-proximal
- NKX2-5: ENCODE-proximal
- NKX2-6: ENCODE-proximal
- NLE1: ENCODE-proximal
- NOP9: ENCODE-proximal
- NPNT: ENCODE-distal
- NR2E1: ENCODE-proximal
- NR2F1: ENCODE-proximal
- NR2F2: ENCODE-proximal
- NUCLEOLIN: ENCODE-distal
- NXF3: ENCODE-distal
- ODC1: ENCODE-proximal
- OGDH: ENCODE-proximal
- OPTN (optineurin): ENCODE-distal
- ORAI2: ENCODE-proximal
- OSR2: ENCODE-proximal
- OTP: ENCODE-proximal
- OTX1 (orthodenticle homeobox 1): ENCODE-proximal
- OTX2: ENCODE-proximal
- P2RY10: ENCODE-distal
- P2RY11: ENCODE-distal
- P2RY2 (purinergic receptor P2Y2): ENCODE-distal
- P2RY8: ENCODE-distal
- PALLD: DoRothEA, ENCODE-distal, JASPAR, ReMap
- PARD6B: ENCODE-distal
- PAX1: ENCODE-proximal
- PAX2: ENCODE-proximal
- PAX3 (paired box 3): ENCODE-proximal
- PAX6: CollecTRI, ENCODE-proximal, ExTRI; PMID 16785505
- PAX7: ENCODE-proximal
- PAX9: ENCODE-proximal
- PCK1: ENCODE-proximal
- PCK2: ENCODE-proximal
- PDE4DIP: ENCODE-proximal
- PDE5A: ENCODE-distal
- PERP: ENCODE-distal
- PGK1: ENCODE-distal
- PHOX2B (paired like homeobox 2B): ENCODE-proximal
- PITX1: ENCODE-proximal
- PITX2 (paired like homeodomain 2): ENCODE-proximal
- PKM: ENCODE-proximal
- PLCG2: DoRothEA, ENCODE-distal, ReMap
- PLEKHA6 (pleckstrin homology domain containing A6): ENCODE-distal
- PLEKHS1: ENCODE-distal
- PMF1: ENCODE-proximal
- POLR2A: ENCODE-proximal
- POLR2J3: ENCODE-distal
- POSTN: ENCODE-distal
- POU2F2: DoRothEA, ENCODE-distal, ReMap
- POU3F2: ENCODE-proximal
- POU3F3: ENCODE-proximal
- POU4F1: ENCODE-proximal
- POU4F3: ENCODE-proximal
- PPAN (peter pan homolog): ENCODE-proximal
- PPFIA4: ENCODE-distal
- PPIP5K2: ENCODE-distal
- PPP1R13B: ENCODE-distal
- PPP1R15A: ENCODE-proximal
- PPP1R18: ENCODE-proximal
- PPP1R3E (protein phosphatase 1 regulatory subunit 3E): ENCODE-proximal
- PRDM8: ENCODE-proximal
- PRKCB: ENCODE-distal
- PROM2: ENCODE-distal
- PRRX1: ENCODE-distal
- PSME1 (proteasome activator subunit 1): ENCODE-proximal
- PSME2: ENCODE-proximal
- PSTPIP1: ENCODE-distal
- PTGIR: ENCODE-distal
- PTHLH: ENCODE-distal
- PTK2: ARACNe-GTEx, DoRothEA, ENCODE-distal, ReMap
- PTMA: ENCODE-proximal
- PTPN6: CollecTRI, ENCODE-proximal, ExTRI; PMID 20833952
- PTPRB (protein tyrosine phosphatase receptor type B): ENCODE-distal
- PTPRC: ENCODE-distal
- RABGGTA: ENCODE-proximal
- RAPGEFL1: ENCODE-distal
- RASAL3: ENCODE-distal
- RBM25: ENCODE-distal
- RBM38: ENCODE-proximal
- RCL1: ENCODE-distal
- RECQL5: ENCODE-distal
- RFTN1: DoRothEA, ENCODE-proximal, ReMap
- RGS3: DoRothEA, ENCODE-proximal, ReMap
- RHOH: ENCODE-distal
- RILPL2: ENCODE-proximal
- RIPOR3: ENCODE-distal
- RNASE7: ENCODE-distal
- RNF31: ENCODE-proximal
- RPL7: ENCODE-distal
- RPS4X: ENCODE-distal
- RSPH1 (radial spoke head component 1): ENCODE-distal
- RTEL1: ENCODE-distal
- RTN2: ENCODE-distal
- RUBCNL: ENCODE-distal
- RUNX3: ENCODE-distal
- SAMSN1: ENCODE-distal
- SASH3: ENCODE-distal
- SBSN: ENCODE-distal
- SCEL: ENCODE-distal
- SCIMP: ENCODE-distal, ENCODE-proximal
- SDR16C5 (short chain dehydrogenase/reductase family 16C member 5): ENCODE-distal
- SDR42E1: ENCODE-distal
- SELPLG: ENCODE-proximal
- SEMA3E: ENCODE-distal
- SEMA7A: ENCODE-distal
- SEPTIN9 (septin 9): DoRothEA, ENCODE-proximal, ReMap
- SERPINA1: ENCODE-distal
- SERPINB10: ENCODE-distal
- SERPINB13: ENCODE-distal
- SERPINB2 (serpin family B member 2): ENCODE-distal
- SERPINB3: ENCODE-distal
- SERPINB5: ENCODE-distal
- SERPINB7: ENCODE-distal
- SERPINE2: ENCODE-distal
- SFTA3: ENCODE-proximal
- SGPP2: ENCODE-distal
- SH3TC1: DoRothEA, ENCODE-proximal, ReMap
- SHD: ENCODE-distal
- SIM1: ENCODE-proximal
- SIM2: ENCODE-proximal
- SIRPB1: ENCODE-distal
- SIX1: ENCODE-proximal
- SIX3: ENCODE-proximal
- SLC15A4: ENCODE-proximal
- SLC16A14: ENCODE-distal
- SLC2A4RG: ENCODE-proximal
- SLC2A5: ENCODE-distal
- SLC35D4: DoRothEA, ENCODE-distal, ReMap
- SLC45A2: ENCODE-distal
- SLC7A5P2: ENCODE-proximal
- SMARCE1: ENCODE-distal
- SNX16: ENCODE-proximal
- SORL1 (sortilin related receptor 1): DoRothEA, ENCODE-distal, ReMap
- SOX1: ENCODE-proximal
- SOX17: ENCODE-proximal
- SP140 (SP140 nuclear body protein): ENCODE-distal
- SP9: ENCODE-proximal
- SPIB: ENCODE-distal
- SPN (sialophorin): ENCODE-distal
- SRC: DoRothEA, ENCODE-proximal, ReMap
- SRCAP: ENCODE-distal
- SRL: ENCODE-distal
- SRPX (sushi repeat containing protein X-linked): ENCODE-distal
- ST14: ENCODE-distal
- ST3GAL1 (ST3 beta-galactoside alpha-2,3-sialyltransferase 1): ENCODE-distal
- ST6GALNAC2 (ST6 N-acetylgalactosaminide alpha-2,6-sialyltransferase 2): ENCODE-distal
- STAP1: ENCODE-distal
- STARD13 (StAR related lipid transfer domain containing 13): DoRothEA, ENCODE-distal, ReMap
- STX5: ENCODE-proximal
- SULT2A1: ENCODE-distal
- SULT2B1: ENCODE-distal
- SUN1: ENCODE-distal
- TANC2: ENCODE-distal
- TAPBPL: ENCODE-proximal
- TBR1: ENCODE-proximal
- TBX15: ENCODE-proximal
- TBX3 (T-box transcription factor 3): ENCODE-proximal
- TBX5: ENCODE-distal, ENCODE-proximal
- TDRD1: ENCODE-distal
- TFAP2A: DoRothEA, ENCODE-proximal, ReMap
- TFAP2D: ENCODE-proximal
- TFPI2: ENCODE-distal
- TGFBI: DoRothEA, ENCODE-distal, ReMap
- TGM1: ENCODE-distal, ENCODE-proximal
- THBS1: ENCODE-distal
- THSD4: ENCODE-distal
- THTPA: ENCODE-proximal
- TINF2: ENCODE-proximal
- TLCD1 (TLC domain containing 1): ENCODE-proximal
- TLR1: ENCODE-distal
- TLR10: ENCODE-distal
- TLR4: ENCODE-distal
- TLR6: ENCODE-distal
- TLR7: ENCODE-distal
- TM9SF1: ENCODE-proximal
- TMEM119: ENCODE-distal
- TMEM134: ENCODE-distal
- TMEM150C: ENCODE-distal
- TMEM154: ENCODE-distal
- TMEM40: ENCODE-distal
- TNFRSF13B: ENCODE-proximal
- TNFRSF13C: ENCODE-distal
- TNFRSF17: ENCODE-distal
- TNFRSF6B: ENCODE-distal
- TNNC1: ENCODE-distal
- TNS1: DoRothEA, ENCODE-distal, ReMap
- TNS4: ENCODE-distal
- TP53AIP1: ENCODE-distal
- TP63: ENCODE-distal
- TPD52: ENCODE-distal
- TRAF3: ENCODE-distal
- TRAF4 (TNF receptor associated factor 4): ENCODE-proximal
- TRAPPC2L (trafficking protein particle complex subunit 2L): ENCODE-distal
- TRIM55: ENCODE-distal
- TRIM69: ENCODE-distal
- TRPV3: ENCODE-proximal
- TSPAN12: ENCODE-distal
- TSPAN14: DoRothEA, ENCODE-distal, ReMap
- TSPO: ENCODE-distal
- TSPOAP1: ENCODE-proximal
- TYW3: ENCODE-proximal
- UBALD2: ENCODE-proximal
- UBE2D3: ENCODE-proximal
- UNC45B: ENCODE-proximal
- UNCX: ENCODE-proximal
- UPK2 (uroplakin 2): ENCODE-distal
- USP20: ENCODE-distal
- USP4: ENCODE-proximal
- VAX2: ENCODE-proximal
- VIT: ENCODE-distal
- VWDE: ENCODE-distal
- WDR54 (WD repeat domain 54): ENCODE-distal
- WDR74: ENCODE-proximal
- WNT7A: ENCODE-distal
- WWOX (WW domain containing oxidoreductase): ENCODE-distal
- XG: ENCODE-distal
- YAP1: ENCODE-distal
- YTHDF2: ENCODE-proximal
- ZBP1: ENCODE-proximal
- ZBTB32: ENCODE-distal
- ZC3H7A: ENCODE-distal
- ZCCHC7: ENCODE-distal
- ZFHX3: ARACNe-GTEx, DoRothEA, ENCODE-proximal, ReMap
- ZFP36: ENCODE-proximal
- ZIC1: ENCODE-proximal
- ZIC4: ENCODE-proximal
- ZMIZ2 (zinc finger MIZ-type containing 2): ENCODE-proximal
- ZMYND8: DoRothEA, ENCODE-distal, ReMap
- ZNF750: ENCODE-distal

Transcription factor: TCF12 (transcription factor 12)
